6 reactions in ModelSEED biochemistry, ordered through shared intermediates.

1. Adenosine aminohydrolase (rxn01137): H2O + H+ + Adenosine => NH3 + Inosine. EC 3.5.4.4; dG'0 -3.5 +/- 0.6 kcal/mol (openTECR)
2. inosine:phosphate alpha-D-ribosyltransferase (rxn01358): Phosphate + Inosine <=> HYXN + Ribose 1-phosphate. EC 2.4.2.1, 2.4.2.15; dG'0 2.3 +/- 0.3 kcal/mol (openTECR)
3. D-Ribose 1,5-phosphomutase (rxn00778): Ribose 1-phosphate <=> ribose-5-phosphate. EC 5.4.2.2, 5.4.2.7; dG'0 -2.0 +/- 0.0 kcal/mol (openTECR)
4. Adenosine:phosphate alpha-D-ribosyltransferase (rxn01138): Phosphate + Adenosine <=> Adenine + Ribose 1-phosphate. EC 2.4.2.1; dG'0 1.7 +/- 0.9 kcal/mol (openTECR)
5. guanosine:phosphate alpha-D-ribosyltransferase (rxn01548): Phosphate + Guanosine <=> Guanine + Ribose 1-phosphate. EC 2.4.2.1, 2.4.2.15; dG'0 2.7 +/- 0.3 kcal/mol (openTECR)
6. Xanthosine:orthophosphate ribosyltransferase (rxn01649): Phosphate + Xanthosine <=> XAN + Ribose 1-phosphate. EC 2.4.2.-, 2.4.2.1; dG'0 2.6 +/- 0.0 kcal/mol (openTECR)

The MetaCyc pathway above is purine ribonucleosides degradation.
Classes: Purine Nucleotide Degradation; Nucleoside and Nucleotide Degradation; Degradation/Utilization/Assimilation